Speculative synthetic pathway of A
siRNA-Silencing of swnR gene greatly reduced biosynthesis of swainsonine in Alternaria oxytropis without affecting the growth characteristics of leguminous host. Yu Zhang, et al. Front Microbiol. 2025;16(NA). PMC12415035, F1

Speculative synthetic pathway of A. oxytropis to produce swainsonine. AASA, α-aminoadipate hemialdehyde synthase; sdh, Saccharopine dehydrogenase; fap2, Saccaropine oxida
